L-leucine biosynthesis in Brucella melitensis biotype 1 (strain ATCC 23456 / CCUG 17765 / NCTC 10094 / 16M)

Class: Amino-acid biosynthesis

Sub-pathway: L-leucine from 3-methyl-2-oxobutanoate
Step 1 of 4: 2-isopropylmalate synthase, gene leuA (BMEI0451), UniProt Q8YIJ3, EC 2.3.3.13
  3-methyl-2-oxobutanoate + acetyl-CoA + H2O = (2S)-2-isopropylmalate + CoA + H(+) [RHEA:21524]
  Cofactors: Mg(2+)
  Location: Cytoplasm
  Evidence for the pathway: by sequence model
Step 2 of 4: 3-isopropylmalate dehydratase large subunit, gene leuC (BMEI0157), UniProt Q8YJC9, EC 4.2.1.33
  (2R,3S)-3-isopropylmalate = (2S)-2-isopropylmalate [RHEA:32287]
  Cofactors: [4Fe-4S] cluster
  Function: Catalyzes the isomerization between 2-isopropylmalate and 3-isopropylmalate, via the formation of 2-isopropylmaleate.
  Evidence for the pathway: by sequence model
Step 2 of 4: 3-isopropylmalate dehydratase small subunit, gene leuD (BMEII0411), UniProt P65275, EC 4.2.1.33
  (2R,3S)-3-isopropylmalate = (2S)-2-isopropylmalate [RHEA:32287]
  Function: Catalyzes the isomerization between 2-isopropylmalate and 3-isopropylmalate, via the formation of 2-isopropylmaleate.
  Evidence for the pathway: by sequence model
Step 3 of 4: 3-isopropylmalate dehydrogenase, gene leuB (BMEII0404), UniProt Q8YCX4, EC 1.1.1.85
  (2R,3S)-3-isopropylmalate + NAD(+) = 4-methyl-2-oxopentanoate + CO2 + NADH [RHEA:32271]
  Cofactors: Mg(2+), Mn(2+)
  Location: Cytoplasm
  Function: Catalyzes the oxidation of 3-carboxy-2-hydroxy-4-methylpentanoate (3-isopropylmalate) to 3-carboxy-4-methyl-2-oxopentanoate. The product decarboxylates to 4-methyl-2 oxopentanoate.
  Evidence for the pathway: by sequence model
